Pathway figure: Roles of notch signaling in development and neurological disorders.The illustration depicts the canonical notch signaling pathway (center) and involvement in developmental processes (left) as well as adult neurological disorders (right)
Paper: Notch: From Neural Development to Neurological Disorders. Justin D. Lathia, et al. J Neurochem. ;107(6):1471-1481. PMC4544712, F1
Possible Mus musculus genes, matched automatically to the figure's text: Numb, Ltp, Notch2, Egf, Csl, Ad, Hes1, Notch3, Notch1, Ps

Caption: Roles of notch signaling in development and neurological disorders.The illustration depicts the canonical notch signaling pathway (center) and involvement in developmental processes (left) as well as adult neurological disorders (right). Neighboring cells possess the notch ligand (jagged or delta) and the target cell contains the notch receptor. Activation of notch upon ligand binding will release the notch intracellular domain (NICD) as a result of its cleavage by γ-secretase. NICD then translocates into the nucleus where it can interact with CSL and convert CSL from a transcriptional repressor to transcriptional activator. This conversion occurs by direct protein-protein interactions between NICD, SKIP and CSL, which leads to SMRT/HDAC dissociation. Notch/CSL recruit HATs to assist chromatin remodeling, and RBPJk and mastermind to activate specific targets. Notch signaling plays an important role during CNS development (left). During neural stem cell (NSC) divisions, numb is concentrated in the apical cell while notch is concentrated in the basal cell. NSC survival is promoted by notch-2, delta like ligand (Dll) 4, as well as numb and numblike. NSCs undergo precocious neuronal differentiation (blue cells) as a result of a compromised notch-1, presenilin (PS) 1 or 2, Dll1, RBPjκ, HES 1 or 2, numb, or numb like activity. In addition, a radial glia/NSC cell fate can be influenced by over-expression of either notch 1 or 3. Notch signaling has also been implicated in many adult neurological disorders (right). In synaptic plasticity, reduction in notch-1 signaling results in decreased long term potentiation (LTP) as well as reduction in learning and memory. Because mutations in presenilin-1/γ-secretase are linked to some inherited forms of Alzheimer’s disease, notch signaling has been proposed to play a role in this disease. In humans with mutations of notch-3, vascular development is impacted and leads to CADASIL a disorder characterized by cerebral vascular infarctions. In a mouse model of stoke, a reduction of notch 1 and/or γ-secretase leads to decreased activated microglia and inflammation, and improves functional outcome. Notch signaling in NSCs may enhance neurogenesis and functional recovery from a stroke. In CNS tumors, cancer stem cells express high levels of molecules in the notch signaling pathway (notch 1–3, delta, jagged 1, Hes 1, 2, 4), suggesting that modulation of notch signaling could be a potential therapeutic target to inhibit tumor progression.
